Drug: Remogliflozin etabonate (USAN/INN)
KEGG drug D10055

## Properties
Formula: C26H38N2O9
Exact mass: 522.2577
Mol weight: 522.59

## Efficacy
Antidiabetic, SGLT-2 inhibitor

## Targets
SLC5A2 (SGLT2)

## Class
Antidiabetic agent
DG02044  Hypoglycemic agent
DG01794  SGLT2 inhibitor

## Classification
Drug groups > Antidiabetic agent > DG02044  Hypoglycemic agent > DG01794  SGLT2 inhibitor
Target-based classification of drugs > Transporters > Solute carrier family > SLC5 > SLC5A2 (SGLT2)

## Comment
Phlorizin derivative
Treatment of type 2 diabetes

## Cross-references
CAS: 442201-24-3
PubChem: 135626775
LigandBox: D10055
